3beta-hydroxy-5alpha-androstane 17-O-(beta-D-glucuronate) + NADP(+) = 5alpha-dihydrotestosterone 17-O-(beta-D-glucuronate) + NADPH + H(+)
Rhea reaction RHEA:85523

Participants:
- 3beta-hydroxy-5alpha-androstane 17-O-(beta-D-glucuronate) [5α-androstane-3β,17β-diol 17-O-(β-D-glucuronide)(1−)]: CHEBI:136981; formula C25H39O8, charge -1; SMILES C[C@]12CC[C@H](O)C[C@@H]1CC[C@@H]1[C@@H]2CC[C@]2(C)[C@@H](O[C@@H]3O[C@H](C(=O)[O-])[C@@H](O)[C@H](O)[C@H]3O)CC[C@@H]12
- NADP(+) [NADP(3−)]: CHEBI:58349; formula C21H25N7O17P3, charge -3; SMILES NC(=O)c1ccc[n+]([C@@H]2O[C@H](COP(=O)([O-])OP(=O)([O-])OC[C@H]3O[C@@H](n4cnc5c(N)ncnc54)[C@H](OP(=O)([O-])[O-])[C@@H]3O)[C@@H](O)[C@H]2O)c1
- 5alpha-dihydrotestosterone 17-O-(beta-D-glucuronate) [5α-dihydrotestosterone 17-O-(β-D-glucuronide)(1−)]: CHEBI:136914; formula C25H37O8, charge -1; SMILES C[C@]12CCC(=O)C[C@@H]1CC[C@@H]1[C@@H]2CC[C@]2(C)[C@@H](O[C@@H]3O[C@H](C(=O)[O-])[C@@H](O)[C@H](O)[C@H]3O)CC[C@@H]12
- NADPH [NADPH(4−)]: CHEBI:57783; formula C21H26N7O17P3, charge -4; SMILES NC(=O)C1=CN([C@@H]2O[C@H](COP(=O)([O-])OP(=O)([O-])OC[C@H]3O[C@@H](n4cnc5c(N)ncnc54)[C@H](OP(=O)([O-])[O-])[C@@H]3O)[C@@H](O)[C@H]2O)C=CC1
- H(+) [hydron]: CHEBI:15378; formula H, charge 1; SMILES [H+]
Reaction SMILES (left to right): [H][C@@]12CC[C@]3([H])[C@]([H])(CC[C@]4(C)[C@@H](O[C@@H]5O[C@H](C(=O)[O-])[C@@H](O)[C@H](O)[C@H]5O)CC[C@@]34[H])[C@@]1(C)CC[C@H](O)C2.NC(=O)C1=CC=C[N+]([C@@H]2O[C@H](COP(=O)([O-])OP(=O)([O-])OC[C@H]3O[C@@H](N4C=NC5=C4N=CN=C5N)[C@H](OP(=O)([O-])[O-])[C@@H]3O)[C@@H](O)[C@H]2O)=C1>>[H][C@@]12CC[C@]3([H])[C@]([H])(CC[C@]4(C)[C@@H](O[C@@H]5O[C@H](C(=O)[O-])[C@@H](O)[C@H](O)[C@H]5O)CC[C@@]34[H])[C@@]1(C)CCC(=O)C2.NC(=O)C1=CN([C@@H]2O[C@H](COP(=O)([O-])OP(=O)([O-])OC[C@H]3O[C@@H](N4C=NC5=C4N=CN=C5N)[C@H](OP(=O)([O-])[O-])[C@@H]3O)[C@@H](O)[C@H]2O)C=CC1.[H+]
Status: approved, chemically balanced.

Enzymes curated in Swiss-Prot (5 proteins, 4 organisms):
- Homo sapiens (Human): AKR1C2, Aldo-keto reductase family 1 member C2 (P52895; physiological direction right-to-left; experimental; PMID:14672942, PMID:19218247); AKR1C1, Aldo-keto reductase family 1 member C1 (Q04828; physiological direction right-to-left; experimental; PMID:19218247)
- Macaca fascicularis (Crab-eating macaque) (Cynomolgus monkey): AKR1C1, Aldo-keto reductase family 1 member C1 (Q95JH7; physiological direction right-to-left; by similarity)
- Macaca fuscata fuscata (Japanese macaque): AKR1C1, Aldo-keto reductase family 1 member C1 (Q95JH6; physiological direction right-to-left; by similarity)
- Pongo abelii (Sumatran orangutan) (Pongo pygmaeus abelii): AKR1C1, Aldo-keto reductase family 1 member C1 (Q5REQ0; physiological direction right-to-left; by similarity)

Literature: PMID:19218247
